Organism: Bacillus subtilis 168
Source: CoryneRegNet 7

Targets (2):
Operon starting at BSU_29020
  - gapB (BSU_29020), glyceraldehyde-3-phosphate dehydrogenase (NADP-dependent, gluconeogenesis): site ATGTACTGGCGAATTTGTTTTAATGTGTTATACTAATTTTAGATAGTAACAAATTAGGATGGCATAATTGATAAGGGGTGTC, experimental (DBTBS), PMID 15720552
- pckA (BSU_30560), phosphoenolpyruvate carboxykinase: site AAAACAATAAATAGTATAGACTATTTGAAAATATATGTTATACTAATTCACAATTAGCAAAAC, experimental (DBTBS), PMID 15720552

Regulon: ccpN regulon
Regulator gene: BSU_25250, negative regulator of gluconeogenesis
